L-kynurenine degradation in Aspergillus oryzae (strain ATCC 42149 / RIB 40) (Yellow koji mold)

Class: Amino-acid degradation

Sub-pathway: L-alanine and anthranilate from L-kynurenine
Step 1 of 1: Kynureninase 1, gene bna5-1, UniProt Q2U038, EC 3.7.1.3
  L-kynurenine + H2O = anthranilate + L-alanine + H(+) [RHEA:16813]
  3-hydroxy-L-kynurenine + H2O = 3-hydroxyanthranilate + L-alanine + H(+) [RHEA:25143]
  Cofactors: pyridoxal 5'-phosphate
  Location: Cytoplasm
  Evidence for the pathway: by sequence model
Step 1 of 1: Kynureninase 2, gene bna5-2, UniProt Q2UJE8, EC 3.7.1.3
  L-kynurenine + H2O = anthranilate + L-alanine + H(+) [RHEA:16813]
  3-hydroxy-L-kynurenine + H2O = 3-hydroxyanthranilate + L-alanine + H(+) [RHEA:25143]
  Cofactors: pyridoxal 5'-phosphate
  Location: Cytoplasm
  Evidence for the pathway: by sequence model
